The metabolic pathway for production of glycolate from xylose in glycolaldehyde oxidation pathway and glyoxylate reduction pathway
Metabolic engineering of a xylose pathway for biotechnological production of glycolate in Escherichia coli. Min Liu, et al. Microb Cell Fact. 2018;17:51. PMC5874992, F1

The metabolic pathway for production of glycolate from xylose in glycolaldehyde oxidation pathway and glyoxylate reduction pathway. Enzymes associated with the reactions were showed and the over expressions of which were marked in bold. d-xylose was converted to d-xylonate by xylose dehydrogenase (xdh) and xylonolactonase (xylC) from C. crescentus. All other genes were from the native E. coli BL21(DE3)
